# MET4-MET28-MET32 sulfur metabolism transcription factor complex
Organism: Saccharomyces cerevisiae S288C
Complex Portal accession: CPX-1015

Transcription factor complex regulating sulfur metabolism. MET4 lacks DNA-binding ability and relies on interactions with MET31 (Q03081) and MET32, paralogous proteins that bind the same cis-regulatory element, to activate its targets. MET31 and MET32 are C2H2 zinc finger-containing proteins that act solely as adaptors for recruiting MET4 to promoters, binding to sites with a TGTGGC core. MET28 acts to stabilise the complex.

Gene Ontology: transcription factor complex (GO:0005667); RNA polymerase II transcription factor activity, sequence-specific DNA binding (GO:0000981); positive regulation of transcription from RNA polymerase II promoter (GO:0045944); regulation of sulfur metabolic process (GO:0042762)

Components:
- MET4 (Transcriptional activator of sulfur metabolism MET4, UniProt P32389)
- MET28 (Transcriptional activator of sulfur metabolism MET28, UniProt P40573)
- MET32 (Transcriptional regulator MET32, UniProt Q12041)

Evidence: biological system reconstruction evidence based on inference from background scientific knowledge used in manual assertion (ECO:0005547)